a holo acp domain within [CurM pks] (cpd48695) in ModelSEED biochemistry

formula C14H26N3O8PR2S, charge 0; SMILES *[NH2+][C@@H](COP(=O)([O-])OCC(C)(C)[C@@H](O)C(=O)NCCC(=O)NCCS)C(*)=O

MetaCyc CurM-ACP-Domain

Formed in:
- H2O + sulfated curacin intermediate-[CurM pks] <=> CO2 + Sulfate + H+ + Curacin A + a holo acp domain within [CurM pks] (rxn57474)
Consumed in:
- NADPH + 2 H+ + Malonyl-CoA + curacin intermediate-[CurL pks] + a holo acp domain within [CurM pks] <=> NADP + CoA + CO2 + curacin intermediate-[CurM pks] + a holo acp domain within [CurL pks] (rxn58090)